Allethrins (part 4 of 4)
Rattus norvegicus, Comparative Toxicogenomics Database, MeSH D000487

- [Allethrins co-treated with cyhalothrin co-treated with cypermethrin co-treated with decamethrin co-treated with fenvalerate] affects the expression of TRDMT1 mRNA (PMID 33051911)
- [cypermethrin co-treated with decamethrin co-treated with fenvalerate co-treated with cyhalothrin co-treated with Allethrins] affects the expression of TRDMT1 mRNA (PMID 34896426)
- [cypermethrin co-treated with decamethrin co-treated with fenvalerate co-treated with cyhalothrin co-treated with Allethrins] results in decreased expression of TRDMT1 mRNA (PMID 33396045)
- [fenvalerate co-treated with Allethrins co-treated with cypermethrin co-treated with decamethrin co-treated with cyhalothrin] results in decreased expression of TRDMT1 mRNA (PMID 36053783)
- [cypermethrin co-treated with decamethrin co-treated with fenvalerate co-treated with cyhalothrin co-treated with Allethrins] results in decreased expression of TRIM35 protein (PMID 34896426)
- [cypermethrin co-treated with decamethrin co-treated with fenvalerate co-treated with cyhalothrin co-treated with Allethrins] results in decreased expression of TRPA1 protein (PMID 34896426)
- [cypermethrin co-treated with decamethrin co-treated with fenvalerate co-treated with cyhalothrin co-treated with Allethrins] results in decreased expression of TRPC1 protein (PMID 34896426)
- [cypermethrin co-treated with decamethrin co-treated with fenvalerate co-treated with cyhalothrin co-treated with Allethrins] results in decreased expression of TRPC3 protein (PMID 34896426)
- [cypermethrin co-treated with decamethrin co-treated with fenvalerate co-treated with cyhalothrin co-treated with Allethrins] results in decreased expression of TRPC4 protein (PMID 34896426)
- [cypermethrin co-treated with decamethrin co-treated with fenvalerate co-treated with cyhalothrin co-treated with Allethrins] results in increased expression of TRPM2 mRNA (PMID 33396045, 34896426)
- [cypermethrin co-treated with decamethrin co-treated with fenvalerate co-treated with cyhalothrin co-treated with Allethrins] results in increased expression of TSHB protein (PMID 34896426)
- [Allethrins co-treated with cyhalothrin co-treated with cypermethrin co-treated with decamethrin co-treated with fenvalerate] affects the expression of TSPO mRNA (PMID 33051911)
- [cypermethrin co-treated with decamethrin co-treated with fenvalerate co-treated with cyhalothrin co-treated with Allethrins] affects the expression of TSPO mRNA (PMID 34896426)
- [cypermethrin co-treated with decamethrin co-treated with fenvalerate co-treated with cyhalothrin co-treated with Allethrins] results in increased expression of TSPO mRNA (PMID 33396045)
- [fenvalerate co-treated with Allethrins co-treated with cypermethrin co-treated with decamethrin co-treated with cyhalothrin] results in decreased expression of TSPO mRNA (PMID 36053783)
- [cypermethrin co-treated with decamethrin co-treated with fenvalerate co-treated with cyhalothrin co-treated with Allethrins] results in decreased expression of UNC13B protein (PMID 34896426)
- [cypermethrin co-treated with decamethrin co-treated with fenvalerate co-treated with cyhalothrin co-treated with Allethrins] results in decreased expression of UNC5D protein (PMID 34896426)
- [cypermethrin co-treated with decamethrin co-treated with fenvalerate co-treated with cyhalothrin co-treated with Allethrins] results in decreased expression of USP4 protein (PMID 34896426)
- [cypermethrin co-treated with decamethrin co-treated with fenvalerate co-treated with cyhalothrin co-treated with Allethrins] results in decreased expression of VAV1 protein (PMID 34896426)
- [cypermethrin co-treated with decamethrin co-treated with fenvalerate co-treated with cyhalothrin co-treated with Allethrins] results in decreased expression of VEPH1 protein (PMID 34896426)
- [Allethrins co-treated with cyhalothrin co-treated with cypermethrin co-treated with decamethrin co-treated with fenvalerate] affects the expression of VIM mRNA (PMID 33051911)
- [cypermethrin co-treated with decamethrin co-treated with fenvalerate co-treated with cyhalothrin co-treated with Allethrins] results in decreased expression of VIM mRNA (PMID 34896426)
- [cypermethrin co-treated with decamethrin co-treated with fenvalerate co-treated with cyhalothrin co-treated with Allethrins] results in increased expression of VIM mRNA (PMID 33396045)
- [cypermethrin co-treated with decamethrin co-treated with fenvalerate co-treated with cyhalothrin co-treated with Allethrins] results in decreased expression of WASHC2 protein (PMID 34896426)
- [cypermethrin co-treated with decamethrin co-treated with fenvalerate co-treated with cyhalothrin co-treated with Allethrins] results in decreased expression of WDR26 protein (PMID 34896426)
- [cypermethrin co-treated with decamethrin co-treated with fenvalerate co-treated with cyhalothrin co-treated with Allethrins] results in decreased expression of WDR81 protein (PMID 34896426)
- [cypermethrin co-treated with decamethrin co-treated with fenvalerate co-treated with cyhalothrin co-treated with Allethrins] results in decreased expression of WNT1 mRNA (PMID 33396045)
- [Allethrins co-treated with cyhalothrin co-treated with cypermethrin co-treated with decamethrin co-treated with fenvalerate] results in increased expression of WNT4 mRNA (PMID 33051911)
- [cypermethrin co-treated with decamethrin co-treated with fenvalerate co-treated with cyhalothrin co-treated with Allethrins] results in increased expression of WNT4 mRNA (PMID 33396045)
- [cypermethrin co-treated with decamethrin co-treated with fenvalerate co-treated with cyhalothrin co-treated with Allethrins] results in decreased expression of WT1 mRNA (PMID 34896426)
- [fenvalerate co-treated with Allethrins co-treated with cypermethrin co-treated with decamethrin co-treated with cyhalothrin] results in increased expression of WT1 mRNA (PMID 36053783)
- [Allethrins co-treated with cyhalothrin co-treated with cypermethrin co-treated with decamethrin co-treated with fenvalerate] results in decreased expression of YBX2 mRNA (PMID 33051911)
- [cypermethrin co-treated with decamethrin co-treated with fenvalerate co-treated with cyhalothrin co-treated with Allethrins] affects the expression of YBX2 mRNA (PMID 33396045, 34896426)
- [fenvalerate co-treated with Allethrins co-treated with cypermethrin co-treated with decamethrin co-treated with cyhalothrin] results in decreased expression of YBX2 mRNA (PMID 36053783)
- [Allethrins co-treated with cyhalothrin co-treated with cypermethrin co-treated with decamethrin co-treated with fenvalerate] affects the expression of ZBTB16 mRNA (PMID 33051911)
- [cypermethrin co-treated with decamethrin co-treated with fenvalerate co-treated with cyhalothrin co-treated with Allethrins] results in increased expression of ZBTB16 mRNA (PMID 33396045)
- [cypermethrin co-treated with decamethrin co-treated with fenvalerate co-treated with cyhalothrin co-treated with Allethrins] results in decreased expression of ZNF148 protein (PMID 34896426)
- [cypermethrin co-treated with decamethrin co-treated with fenvalerate co-treated with cyhalothrin co-treated with Allethrins] results in decreased expression of ZNF335 protein (PMID 34896426)

Effects on cell and tissue processes:
- [cypermethrin co-treated with decamethrin co-treated with fenvalerate co-treated with cyhalothrin co-treated with Allethrins] results in decreased 3beta-hydroxysteroid dehydrogenase activity, in Testis (PMID 33396045, 34896426)
- [fenvalerate co-treated with Allethrins co-treated with cypermethrin co-treated with decamethrin co-treated with cyhalothrin] results in decreased 3beta-hydroxysteroid dehydrogenase activity, in Testis (PMID 36053783)
- [cypermethrin co-treated with decamethrin co-treated with fenvalerate co-treated with cyhalothrin co-treated with Allethrins] results in decreased acrosome reaction, in Spermatozoa (PMID 33396045)
- [cypermethrin co-treated with decamethrin co-treated with fenvalerate co-treated with cyhalothrin co-treated with Allethrins] results in decreased acrosome reaction, in Acrosome (PMID 34896426)
- [cypermethrin co-treated with decamethrin co-treated with fenvalerate co-treated with cyhalothrin co-treated with Allethrins] affects alkaline phosphatase activity, in Serum (PMID 35678313)
- [cypermethrin co-treated with decamethrin co-treated with fenvalerate co-treated with cyhalothrin co-treated with Allethrins] results in increased alkaline phosphatase activity, in Serum (PMID 33396045)
- Allethrins results in increased apoptotic process, in Leydig Cells, Cell Line, Tumor (PMID 25072698)
- [cypermethrin co-treated with decamethrin co-treated with fenvalerate co-treated with cyhalothrin co-treated with Allethrins] affects catalase activity, in Testis (PMID 33396045)
- [cypermethrin co-treated with decamethrin co-treated with fenvalerate co-treated with cyhalothrin co-treated with Allethrins] affects catalase activity, in Epididymis (PMID 33396045)
- [cypermethrin co-treated with decamethrin co-treated with fenvalerate co-treated with cyhalothrin co-treated with Allethrins] affects catalase activity, in Prostate (PMID 33396045)
- [cypermethrin co-treated with decamethrin co-treated with fenvalerate co-treated with cyhalothrin co-treated with Allethrins] affects catalase activity, in Liver (PMID 33396045)
- [cypermethrin co-treated with decamethrin co-treated with fenvalerate co-treated with cyhalothrin co-treated with Allethrins] affects catalase activity, in Kidney (PMID 33396045)
- [[cypermethrin co-treated with decamethrin co-treated with fenvalerate co-treated with cyhalothrin co-treated with Allethrins] affects catalase activity] which results in decreased activity of CAT protein, in Testis (PMID 33396045)
- [[cypermethrin co-treated with decamethrin co-treated with fenvalerate co-treated with cyhalothrin co-treated with Allethrins] affects catalase activity] which results in increased activity of CAT protein, in Epididymis (PMID 33396045)
- [[cypermethrin co-treated with decamethrin co-treated with fenvalerate co-treated with cyhalothrin co-treated with Allethrins] affects catalase activity] which results in increased activity of CAT protein, in Prostate (PMID 33396045)
- [[cypermethrin co-treated with decamethrin co-treated with fenvalerate co-treated with cyhalothrin co-treated with Allethrins] affects catalase activity] which results in increased activity of CAT protein, in Liver (PMID 33396045)
- [[cypermethrin co-treated with decamethrin co-treated with fenvalerate co-treated with cyhalothrin co-treated with Allethrins] affects catalase activity] which results in increased activity of CAT protein, in Kidney (PMID 33396045)
- Allethrins results in decreased cell population proliferation, in Leydig Cells, Cell Line, Tumor (PMID 25072698)
- Allethrins results in decreased cell population proliferation, in Leydig Cells, Cells, Cultured (PMID 25072698)
- Allethrins results in decreased cell redox homeostasis, in Ovary (PMID 35742842)
- Allethrins results in increased cellular lipid catabolic process, in Leydig Cells, Cell Line, Tumor (PMID 25072698)
- [cypermethrin co-treated with decamethrin co-treated with fenvalerate co-treated with cyhalothrin co-treated with Allethrins] affects cholesterol metabolic process, in Serum (PMID 35678313)
- [[cypermethrin co-treated with decamethrin co-treated with fenvalerate co-treated with cyhalothrin co-treated with Allethrins] affects cholesterol metabolic process] which affects the abundance of Cholesterol, in Serum (PMID 35678313)
- [[cypermethrin co-treated with decamethrin co-treated with fenvalerate co-treated with cyhalothrin co-treated with Allethrins] affects cholesterol metabolic process] which affects the abundance of Cholesterol, VLDL, in Serum (PMID 35678313)
- Allethrins results in decreased estradiol 17-beta-dehydrogenase activity, in Testis (PMID 28181402)
- [cypermethrin co-treated with decamethrin co-treated with fenvalerate co-treated with cyhalothrin co-treated with Allethrins] results in decreased estradiol 17-beta-dehydrogenase activity, in Testis (PMID 34896426)
- Allethrins affects glutathione peroxidase activity, in Leydig Cells, Cell Line, Tumor (PMID 25072698)
- [cypermethrin co-treated with decamethrin co-treated with fenvalerate co-treated with cyhalothrin co-treated with Allethrins] affects glutathione peroxidase activity, in Prostate (PMID 35678313)
- [cypermethrin co-treated with decamethrin co-treated with fenvalerate co-treated with cyhalothrin co-treated with Allethrins] results in increased glutathione peroxidase activity, in Lung (PMID 33396045, 35678313)
- [cypermethrin co-treated with decamethrin co-treated with fenvalerate co-treated with cyhalothrin co-treated with Allethrins] results in increased glutathione peroxidase activity, in Kidney (PMID 33396045, 35678313)
- [cypermethrin co-treated with decamethrin co-treated with fenvalerate co-treated with cyhalothrin co-treated with Allethrins] results in increased glutathione peroxidase activity, in Testis (PMID 35678313)
- [cypermethrin co-treated with decamethrin co-treated with fenvalerate co-treated with cyhalothrin co-treated with Allethrins] results in increased glutathione peroxidase activity, in Liver (PMID 35678313)
- Allethrins results in decreased glutathione transferase activity, in Leydig Cells, Cell Line, Tumor (PMID 25072698)
- [cypermethrin co-treated with decamethrin co-treated with fenvalerate co-treated with cyhalothrin co-treated with Allethrins] affects glutathione transferase activity, in Testis (PMID 33396045)
- [cypermethrin co-treated with decamethrin co-treated with fenvalerate co-treated with cyhalothrin co-treated with Allethrins] affects glutathione transferase activity, in Prostate (PMID 33396045)
- [cypermethrin co-treated with decamethrin co-treated with fenvalerate co-treated with cyhalothrin co-treated with Allethrins] results in increased glutathione transferase activity, in Epididymis (PMID 33396045)
- [cypermethrin co-treated with decamethrin co-treated with fenvalerate co-treated with cyhalothrin co-treated with Allethrins] results in increased glutathione transferase activity, in Liver (PMID 33396045)
- [cypermethrin co-treated with decamethrin co-treated with fenvalerate co-treated with cyhalothrin co-treated with Allethrins] affects lactate dehydrogenase activity, in Serum (PMID 35678313)
- [cypermethrin co-treated with decamethrin co-treated with fenvalerate co-treated with cyhalothrin co-treated with Allethrins] affects L-aspartate:2-oxoglutarate aminotransferase activity, in Serum (PMID 35678313)
- [cypermethrin co-treated with decamethrin co-treated with fenvalerate co-treated with cyhalothrin co-treated with Allethrins] results in increased L-aspartate:2-oxoglutarate aminotransferase activity, in Serum (PMID 33396045)
- [cypermethrin co-treated with decamethrin co-treated with fenvalerate co-treated with cyhalothrin co-treated with Allethrins] affects lipid catabolic process, in Epididymis (PMID 33396045)
- [cypermethrin co-treated with decamethrin co-treated with fenvalerate co-treated with cyhalothrin co-treated with Allethrins] affects lipid catabolic process, in Prostate (PMID 33396045, 35678313)
- [cypermethrin co-treated with decamethrin co-treated with fenvalerate co-treated with cyhalothrin co-treated with Allethrins] affects lipid catabolic process, in Testis (PMID 35678313)
- [cypermethrin co-treated with decamethrin co-treated with fenvalerate co-treated with cyhalothrin co-treated with Allethrins] affects lipid catabolic process, in Liver (PMID 35678313)
- [cypermethrin co-treated with decamethrin co-treated with fenvalerate co-treated with cyhalothrin co-treated with Allethrins] affects lipid catabolic process, in Lung (PMID 35678313)
- [cypermethrin co-treated with decamethrin co-treated with fenvalerate co-treated with cyhalothrin co-treated with Allethrins] affects lipid catabolic process, in Kidney (PMID 35678313)
- [[cypermethrin co-treated with decamethrin co-treated with fenvalerate co-treated with cyhalothrin co-treated with Allethrins] affects lipid catabolic process] which results in increased abundance of Malondialdehyde, in Epididymis (PMID 33396045)
- [[cypermethrin co-treated with decamethrin co-treated with fenvalerate co-treated with cyhalothrin co-treated with Allethrins] affects lipid catabolic process] which results in increased abundance of Malondialdehyde, in Prostate (PMID 33396045, 35678313)
- [[cypermethrin co-treated with decamethrin co-treated with fenvalerate co-treated with cyhalothrin co-treated with Allethrins] affects lipid catabolic process] which results in increased abundance of Malondialdehyde, in Testis (PMID 35678313)
- [[cypermethrin co-treated with decamethrin co-treated with fenvalerate co-treated with cyhalothrin co-treated with Allethrins] affects lipid catabolic process] which results in increased abundance of Malondialdehyde, in Liver (PMID 35678313)
- [[cypermethrin co-treated with decamethrin co-treated with fenvalerate co-treated with cyhalothrin co-treated with Allethrins] affects lipid catabolic process] which results in increased abundance of Malondialdehyde, in Lung (PMID 35678313)
- [[cypermethrin co-treated with decamethrin co-treated with fenvalerate co-treated with cyhalothrin co-treated with Allethrins] affects lipid catabolic process] which results in increased abundance of Malondialdehyde, in Kidney (PMID 35678313)
- Allethrins results in increased lipid oxidation, in Epididymis (PMID 23595975)
- Allethrins results in increased lipid oxidation, in Testis (PMID 23595975)
- Allethrins results in increased negative regulation of acrosome reaction, in Spermatozoa (PMID 29039229)
- Allethrins results in increased negative regulation of ovarian follicle development, in Ovary (PMID 35742842)
- [cypermethrin co-treated with decamethrin co-treated with fenvalerate co-treated with cyhalothrin co-treated with Allethrins] affects nitric oxide metabolic process, in Testis (PMID 35678313)
- [cypermethrin co-treated with decamethrin co-treated with fenvalerate co-treated with cyhalothrin co-treated with Allethrins] affects nitric oxide metabolic process, in Prostate (PMID 35678313)
- [cypermethrin co-treated with decamethrin co-treated with fenvalerate co-treated with cyhalothrin co-treated with Allethrins] affects nitric oxide metabolic process, in Liver (PMID 35678313)
- [cypermethrin co-treated with decamethrin co-treated with fenvalerate co-treated with cyhalothrin co-treated with Allethrins] affects nitric oxide metabolic process, in Lung (PMID 35678313)
- [cypermethrin co-treated with decamethrin co-treated with fenvalerate co-treated with cyhalothrin co-treated with Allethrins] affects nitric oxide metabolic process, in Kidney (PMID 35678313)
- [[cypermethrin co-treated with decamethrin co-treated with fenvalerate co-treated with cyhalothrin co-treated with Allethrins] affects nitric oxide metabolic process] which results in increased abundance of Nitric Oxide, in Testis (PMID 35678313)
- [[cypermethrin co-treated with decamethrin co-treated with fenvalerate co-treated with cyhalothrin co-treated with Allethrins] affects nitric oxide metabolic process] which results in increased abundance of Nitric Oxide, in Prostate (PMID 35678313)
- [[cypermethrin co-treated with decamethrin co-treated with fenvalerate co-treated with cyhalothrin co-treated with Allethrins] affects nitric oxide metabolic process] which results in increased abundance of Nitric Oxide, in Liver (PMID 35678313)
- [[cypermethrin co-treated with decamethrin co-treated with fenvalerate co-treated with cyhalothrin co-treated with Allethrins] affects nitric oxide metabolic process] which results in increased abundance of Nitric Oxide, in Lung (PMID 35678313)
- [[cypermethrin co-treated with decamethrin co-treated with fenvalerate co-treated with cyhalothrin co-treated with Allethrins] affects nitric oxide metabolic process] which results in increased abundance of Nitric Oxide, in Kidney (PMID 35678313)
- Allethrins results in increased positive regulation of autophagosome assembly, in Ovary (PMID 35742842)
- Allethrins results in decreased positive regulation of glutathione peroxidase activity, in Testis (PMID 23595975)
- Allethrins results in increased positive regulation of glutathione peroxidase activity, in Epididymis (PMID 23595975)
- Allethrins results in increased positive regulation of lipid catabolic process, in Ovary (PMID 35742842)
- Allethrins results in increased positive regulation of nitric oxide biosynthetic process, in Epididymis (PMID 23595975)
- Allethrins results in increased positive regulation of superoxide dismutase activity, in Epididymis (PMID 23595975)
- Allethrins results in increased positive regulation of superoxide dismutase activity, in Testis (PMID 23595975)
- Allethrins results in increased reactive oxygen species metabolic process, in Leydig Cells, Cell Line, Tumor (PMID 25072698)
- Allethrins affects regulation of transcription from RNA polymerase II promoter in response to oxidative stress (PMID 29039229)
- [Allethrins affects regulation of transcription from RNA polymerase II promoter in response to oxidative stress] which results in decreased spermatid development (PMID 29039229)
- [Allethrins affects regulation of transcription from RNA polymerase II promoter in response to oxidative stress] which results in decreased steroid biosynthetic process (PMID 29039229)
- Allethrins results in increased response to oxidative stress (PMID 29039229)
- [cypermethrin co-treated with decamethrin co-treated with fenvalerate co-treated with cyhalothrin co-treated with Allethrins] affects spermatogenesis, in Epididymis, Spermatozoa (PMID 34896426)
- [cypermethrin co-treated with decamethrin co-treated with fenvalerate co-treated with cyhalothrin co-treated with Allethrins] results in decreased sperm capacitation, in Spermatozoa (PMID 33396045, 34896426)
- Allethrins affects superoxide dismutase activity, in Leydig Cells, Cell Line, Tumor (PMID 25072698)
- [cypermethrin co-treated with decamethrin co-treated with fenvalerate co-treated with cyhalothrin co-treated with Allethrins] results in increased superoxide dismutase activity, in Liver (PMID 35678313)
- [cypermethrin co-treated with decamethrin co-treated with fenvalerate co-treated with cyhalothrin co-treated with Allethrins] results in increased superoxide dismutase activity, in Kidney (PMID 35678313)
- [cypermethrin co-treated with decamethrin co-treated with fenvalerate co-treated with cyhalothrin co-treated with Allethrins] results in increased superoxide dismutase activity, in Prostate (PMID 35678313)
- Allethrins results in decreased testosterone biosynthetic process, in Serum (PMID 28181402)
- [cypermethrin co-treated with decamethrin co-treated with fenvalerate co-treated with cyhalothrin co-treated with Allethrins] affects testosterone biosynthetic process, in Serum (PMID 34896426)
- [[cypermethrin co-treated with decamethrin co-treated with fenvalerate co-treated with cyhalothrin co-treated with Allethrins] affects testosterone biosynthetic process] which results in decreased abundance of Testosterone, in Serum (PMID 34896426)
- [[fenvalerate co-treated with Allethrins co-treated with cypermethrin co-treated with decamethrin co-treated with cyhalothrin] affects testosterone biosynthetic process] which results in decreased abundance of Testosterone, in Serum (PMID 36053783)
- [cypermethrin co-treated with decamethrin co-treated with fenvalerate co-treated with cyhalothrin co-treated with Allethrins] results in decreased testosterone dehydrogenase [NAD(P)] activity, in Testis (PMID 33396045)
- [cypermethrin co-treated with decamethrin co-treated with fenvalerate co-treated with cyhalothrin co-treated with Allethrins] affects triglyceride metabolic process, in Serum (PMID 33396045, 35678313)
- [[cypermethrin co-treated with decamethrin co-treated with fenvalerate co-treated with cyhalothrin co-treated with Allethrins] affects triglyceride metabolic process] which affects the abundance of Triglycerides, in Serum (PMID 35678313)
- [[cypermethrin co-treated with decamethrin co-treated with fenvalerate co-treated with cyhalothrin co-treated with Allethrins] affects triglyceride metabolic process] which results in increased abundance of Triglycerides, in Serum (PMID 33396045)
